Biosynthesis of chuangxinmycin in Actinoplanes tsinanensis

Organism: Actinoplanes tsinanensis (NCBI taxon 2039464)
Biosynthetic class: other ('Alkaloid')
Locus: MG824991.1, positions 1-10917
Annotation: completeness unknown, quality questionable.

Compounds
chuangxinmycin: C12H11NO2S, 233.0510 Da; SMILES C[C@@H]1[C@@H](SC2=CC=CC3=C2C1=CN3)C(=O)O; bioactivity: antibacterial, cytotoxic

Genes, in cluster order
cxm0 (AVL27075.1; 321 aa, - strand): tryptophanyl-tRNA synthetase
cxm1 (AVL27076.1; 340 aa, - strand): LysR family transcriptional regulator. predicted role: regulatory
cxm2 (AVL27077.1; 496 aa, + strand): MFS transporter. predicted role: transport
cxm3 (AVL27078.1; 238 aa, + strand): metal-dependent protease
cxm4 (AVL27079.1; 100 aa, + strand): sufur carrier protein
cxm5 (AVL27080.1; 404 aa, + strand): cytochrome P450. predicted role: biosynthetic, additional; domains p450
cxm6 (AVL27081.1; 318 aa, + strand): 2-dehydropantoate 2-reductase
cxm7 (AVL27082.1; 362 aa, + strand): PLP-dependent aminotransferase. predicted role: biosynthetic, additional; domain order Aminotran_1_2
cxm8 (AVL27083.1; 623 aa, + strand): B12-dependent radical S-adenosylmethionine. predicted role: biosynthetic; domains TIGR03975, PF04055
cxm9 (AVL27084.1; 243 aa, + strand): hypothetical protein

References: PMID 27405170, PMID 29565122, url:https://pubmed.ncbi.nlm.nih.gov/327539/, doi:10.1016/s0960-894x(02)00604-2